# Endo-1,3(4)-beta-glucanase 2 (ACF2, YLR144C, UniProt Q12168); also called Endo-1,3-beta-glucanase 2, Endo-1,4-beta-glucanase 2, Laminarinase-2

Organism: Saccharomyces cerevisiae S288C
EC: 3.2.1.39
Location: Cytoplasm
General function: Involved in endo-1,3(4)-beta-glucanase activity
Specific function: Endohydrolysis of (1->3)- or (1->4)-linkages in beta-D-glucans when the glucose residue whose reducing group is involved in the linkage to be hydrolyzed is itself substituted at C-3

## Metabolites
water

## Gene Ontology
Function: endo-1,3(4)-beta-glucanase activity; catalytic activity; hydrolase activity; hydrolase activity, acting on glycosyl bonds; hydrolase activity, hydrolyzing O-glycosyl compounds
Process: catabolic process; cell wall macromolecule catabolic process; metabolic process

## References
PMID 12455695, PMID 14562106, PMID 8458852, PMID 9169871, PMID 17933563, PMID 9748433